Organisms with evidence: Pseudomonas putida, Pseudomonas sp. Y2, Escherichia coli str. K-12 substr. MG1655, Pseudomonas knackmussii
Source: MetaCyc

Steps:
1. succinyl-CoA + 3-oxoadipate <=> succinate + 3-oxoadipyl-CoA (EC 2.8.3.6)
   enzyme: β-ketoadipate:succinyl CoA transferase [Pseudomonas putida], encoded by pcaI (Q01103) + pcaJ (P0A102)
2. 3-oxoadipyl-CoA + coenzyme A <=> succinyl-CoA + acetyl-CoA (EC 2.3.1.174)
   enzyme: β-ketoadipyl CoA thiolase, gene not recorded (protein β-ketoadipyl CoA thiolase subunit); inhibited by Cu2+, 5-chloro-4-oxopentanoate (uncompetitive), 2-chloro-3-oxoadipate (uncompetitive), 2-hydroxy-3-oxoadipate (uncompetitive), Zn2+, hydrogen cyanide
   enzyme: 3-oxoadipyl-CoA thiolase [Pseudomonas sp. Y2], encoded by paaJ (Q845J8)
   enzyme: β-ketoadipyl-CoA thiolase [Escherichia coli], encoded by paaJ (b1397); located in cytosol
   enzyme: succinyl-CoA:acetyl-CoA C-succinyltransferase [Pseudomonas putida], encoded by pcaF (Q51956)
   enzyme: beta-ketoadipyl-CoA thiolase [Pseudomonas knackmussii], encoded by pcaF

Genes (4): pcaI, pcaJ, paaJ, pcaF

Pathway name: 3-oxoadipate degradation

Identifier: PWY-2361
Synonyms: β-ketoadipate degradation
Pathway class: Carboxylic Acid Degradation
Part of: superpathway of aromatic compound degradation via 3-oxoadipate; toluene degradation III (aerobic) (via p-cresol); superpathway of aerobic toluene degradation; catechol degradation III (ortho-cleavage pathway); aromatic compounds degradation via beta-ketoadipate; superpathway of salicylate degradation; mandelate degradation to acetyl-CoA
Expected taxonomic range: Actinobacteria; Fungi; Pseudomonadota
